Simplified model of the Rag4-KlRgt1 glucose signaling pathway controlling RAG1 gene expression
Glycolysis Controls Plasma Membrane Glucose Sensors To Promote Glucose Signaling in Yeasts. Amélie Cairey-Remonnay, et al. Mol Cell Biol. 2015 Feb;35(4):747-757. PMC4301714, F1

(A) A simplified model of the Rag4-KlRgt1 glucose signaling pathway controlling RAG1 gene expression in Kluyveromyces lactis. The level of RAG1 transcription (Tx) depends on the quantity of extracellular glucose (high glucose = high transcription; no glucose = low transcription). The molecular mechanisms represented are detailed in the introduction. The dashed arrow represents the positive regulation by glycolysis on RAG1 expression that is analyzed in this study. The glucose-induced degradation of Sms1 was positioned between the nucleus and the cytoplasm because the localization of this process is uncertain. The nuclear envelope is shown as a dashed line. Phosphorylation (P) of Sms1 and Sck1 by Rag8 and KlRgt1 by an unknown kinase (kinase X) are presented. PM, plasma membrane; Cyt, cytosol; Nuc, nucleus; Tx, transcription; G-6-P, glucose-6-phosphate. (B) Table summarizing the functional conservation of the main factors of glucose signaling between K. lactis and S. cerevisiae. The molecular mechanisms of signal transduction of the two yeast species are similar. The function of each protein is indicated. A role for Tye7 and Snf2 in S. cerevisiae glucose signaling has not yet been reported. Tx, transcription.

Text mining of the figure suggests these Homo sapiens genes: RAG1, XK, ENO1, ENO2
